Ortholog: conjugal transfer pilus assembly protein TrbI
KEGG ortholog K28223
Symbol: trbI
